Organism: Homo sapiens

Steps, following the curated links (steps without a link are placed after those that make their inputs):

Step 1. IL10 dimerizes
2 IL10 -> IL10 dimer
Location: extracellular region
Interleukin-10 is predominantly a noncovalent homodimer with structural similarities to interferon-gamma.
Where:
  IL10 dimer = complex of 2 IL10
Evidence (PubMed): 8897595, 9836587
Next: step 2

Step 2. IL10 dimer binds IL10RA:JAK1
IL10 dimer [extracellular region] + 2 IL10RA:JAK1 [plasma membrane] -> IL10 dimer:2xIL10RA:JAK1 [plasma membrane]
The IL-10 receptor is composed of at least two subunits, both members of the interferon receptor (IFNR) family (Liu et al. 1994). Interferon-10 receptor alpha chain (IL10RA) is the ligand-binding subunit, binding IL-10 with high affinity (Kd 35-200 pM) (Tan et al. 1993). IL10RA is constitutively associated with JAK1 (Moore et al. 2001, Usacheva et al. 2002). This association is dependent on a membrane-proximal part of the receptor (amino acids 269-274) which contain a region designated the box 2B motif, characterized by a core of four hydrophobic residues flanked by a serine and charged residues (Usacheva et al. 2002).
Where:
  IL10RA:JAK1 = complex of IL10RA, JAK1
  IL10 dimer:2xIL10RA:JAK1 = complex of IL10 dimer, 2 IL10RA:JAK1
Evidence (PubMed): 12374810, 8407942, 8120391, 11244051
Next: step 3

Step 3. IL10 dimer:2xIL10RA1:JAK1 binds IL10RB:TYK2
2 IL10RB:TYK2 + IL10 dimer:2xIL10RA:JAK1 -> IL10 ligand/receptor complex
Location: plasma membrane
Interleukin-10 receptor chain B (IL10RB, IL10R2, CRF2-4) binds the IL1-10:IL10RA complex, causing conformational changes that allow it to bind IL-10 (Yoon et al. 2010). IL10RB is essential for signal transduction (Kotenko et al. 1997). It is constitutively bound to the JAK family kinase TYK2 (Kotenko et al. 1997, Spencer et al. 1998).
IL10RB can also combine with either IL-22R1, IFN-lambdaR1 or IL-20R1 to assemble the IL-22, IFN-lambda or IL-26 receptor complexes, respectively (Kotenko & Langer 2004).
Where:
  IL10RB:TYK2 = complex of TYK2, IL10RB
  IL10 ligand/receptor complex = complex of 2 IL10RB:TYK2, IL10 dimer:2xIL10RA:JAK1
Evidence (PubMed): 15120645, 16982608, 9463407, 9312047
Next: step 4

Step 4. JAK1,TYK2 phosphorylate JAK1,TYK2
IL10 ligand/receptor complex [plasma membrane] + 4 ATP [cytosol] -> IL10 dimer:2xIL10RA:p-Y-JAK1:2xIL10RB:p-Y-TYK2 [plasma membrane] + 4 ADP [cytosol]
Catalyst: IL10 ligand/receptor complex [plasma membrane], protein tyrosine kinase activity (EC 2.7.10.2)
Binding of IL-10 to its receptor causes phosphorylation and activation of the receptor-associated Janus tyrosine kinases, JAK1 and TYK2 (Finbloom & Winestock 1995), leading to phosphorylation of two conserved tyrosine residues (Y446 and Y496) within the intracellular domain of IL10RA, which serve as redundant docking sites for STAT3 (Ho et al. 1995, Weber-Nordt et al. 1996).
The details of JAK kinase activation are unclear. The classical model suggests that receptor dimerization, induced by ligand binding, brings the two JAK family kinases into proximity, so that they are able to trans-activate (phosphorylate) each other (Donnelly et al. 1999, Waters et al. 2015) but it is also possible that ligand binding causes a conformational change in a pre-existing receptor dimer that withdraws trans pseudo-kinase inhibition for paired kinases, which then autophosphorylate (Waters et al. 2014, Waters & Brooks 2015). JAK1, like all JAK kinases, has two adjacent tyrosines in its activation loop (Y1034, Y1035). It is not known which of these becomes phosphorylated in response to IL10 binding, or if phosphorylation at one site rather than the other has functional consequences. In vitro, phosphorylation at Y1034 has a greater enhancing effect on JAK1 catalytic ability (Wang et al. 2003) and is the more commonly observed phosphorylation site (see PhosphoSitePlus). Similarly TYK2 has two adjacent tyrosines, the first (Y1054) is the more commonly observed (see PhosphoSitePlus).
Where:
  IL10 dimer:2xIL10RA:p-Y-JAK1:2xIL10RB:p-Y-TYK2 = complex of 2 IL10RB:p-Y-TYK2, IL10 dimer:2xIL10RA:p-Y-JAK1
  IL10RB:p-Y-TYK2 = complex of IL10RB, p-Y-TYK2
  p-Y-TYK2: with O4'-phospho-L-tyrosine
  IL10 dimer:2xIL10RA:p-Y-JAK1 = complex of IL10 dimer, 2 IL10RA:p-Y-JAK1
  IL10RA:p-Y-JAK1 = complex of p-JAK1 {O4'-phospho-L-tyrosine}, IL10RA
Evidence (PubMed): 8910398, 12559972, 25101218, 25656053, 25514926, 7543512, 7544437, 10433356
Next: step 5

Step 5. p-Y-JAK1,p-Y-TYK2 phosphorylate IL10RA
IL10 dimer:2xIL10RA:p-Y-JAK1:2xIL10RB:p-Y-TYK2 [plasma membrane] + 2 ATP [cytosol] -> IL10 dimer:2xp-Y-IL10RA:p-Y-JAK1:2xIL10RB:p-Y-TYK2 [plasma membrane] + 2 ADP [cytosol]
Catalyst: IL10 dimer:2xIL10RA:p-Y-JAK1:2xIL10RB:p-Y-TYK2 [plasma membrane], transmembrane receptor protein tyrosine kinase activity (EC 2.7.10.1)
Binding of IL-10 leads to activation of the receptor-associated Janus tyrosine kinases, JAK1 and TYK2 (Finbloom & Winestock 1995), leading to phosphorylation of IL10RA at two conserved intracellular tyrosine residues (Y446 and Y496) that serve as docking sites for STAT molecules (Ho et al. 1995, Weber-Nordt et al. 1996).
The details of receptor phosphorylation are unclear. Most descriptions of IL10 receptor tyrosine phosphorylation (Donnelly et al. 1999, Carey et al. 2012) suggest that JAK1 and TYK2 are responsible for IL10RA phosphorylation but it is not clear whether one or both kinases are responsible for phosphorylating IL10RA.
Where:
  IL10 dimer:2xp-Y-IL10RA:p-Y-JAK1:2xIL10RB:p-Y-TYK2 = complex of 2 IL10RB:p-Y-TYK2, IL10 dimer:2xp-Y-IL10RA:p-Y-JAK1
  IL10 dimer:2xp-Y-IL10RA:p-Y-JAK1 = complex of IL10 dimer, 2 p-Y-IL10RA:p-Y-JAK1
  p-Y-IL10RA:p-Y-JAK1 = complex of p-JAK1 {O4'-phospho-L-tyrosine}, p-Y-IL10RA
  p-Y-IL10RA = any of p-Y446-IL10RA, p-Y496-IL10RA
  p-Y446-IL10RA: with O4'-phospho-L-tyrosine at 446
  p-Y496-IL10RA: with O4'-phospho-L-tyrosine at 496
Evidence (PubMed): 8910398, 7543512, 7544437, 10433356, 24058765
Next: step 6

Step 6. IL10 dimer:2xp-Y-IL10RA:p-Y-JAK1:2xIL10RB:p-Y-TYK2 binds STAT3
STAT3 [cytosol] + IL10 dimer:2xp-Y-IL10RA:p-Y-JAK1:2xIL10RB:p-Y-TYK2 [plasma membrane] -> IL10 dimer:2xp-Y-IL10RA:p-Y-JAK1:2xIL10RB:p-Y-TYK2:STAT3 [plasma membrane]
STAT3 is recruited directly to the receptor complex via either of the two tyrosine residues in the IL10R1 cytoplasmic domain (Y446 and Y496) that become phosphorylated in response to IL-10 (Weber-Nordt et al. 1996, Riley et al. 1999). Overexpression of a dominant negative mouse Stat3 mutant or an inducibly-active form of mouse Stat3 demonstrated that Stat3 activation is necessary and sufficient to mediate inhibition of macrophage proliferation by IL-10 (O'Farrell et al. 1998) at least in part via enhancement of CDKN2D (INK4d) and CDKN1A (CIP1) expression (O'Farrell et al. 2000). In contrast, the Stat3 mutant did not detectably impair IL-10's ability to inhibit LPS-induced monokine production suggesting that IL10 inhibition of macrophage proliferation and monokine production are the result of two distinct signaling pathways (O'Farrell et al. 1998). Stat3 conditional knockout mice develop chronic enterocholitis and have macrophages that show no response to IL10 (Riley et al. 1999, Takeda et al. 1999).
Where:
  IL10 dimer:2xp-Y-IL10RA:p-Y-JAK1:2xIL10RB:p-Y-TYK2:STAT3 = complex of STAT3, IL10 dimer:2xp-Y-IL10RA:p-Y-JAK1:2xIL10RB:p-Y-TYK2
Evidence (PubMed): 8910398, 10779764, 10023769, 8662928, 10347215, 9463379
Next: step 7

Step 7. STAT3 is phosphorylated by p-Y-JAK1,P-Y-TYK2
IL10 dimer:2xp-Y-IL10RA:p-Y-JAK1:2xIL10RB:p-Y-TYK2:STAT3 [plasma membrane] + ATP [cytosol] -> ADP [cytosol] + IL10 dimer:2xp-Y-IL10RA:p-Y-JAK1:2xIL10RB:p-Y-TYK2:p-Y705-STAT3 [plasma membrane]
Catalyst: IL10 dimer:2xp-Y-IL10RA:p-Y-JAK1:2xIL10RB:p-Y-TYK2:STAT3 [plasma membrane], protein tyrosine kinase activity (EC 2.7.10.2)
STAT3 bound to IL10RA is tyrosine phosphorylated by the receptor-associated JAKs (Niemand et al. 2003, Liu et al. 2005).
Where:
  IL10 dimer:2xp-Y-IL10RA:p-Y-JAK1:2xIL10RB:p-Y-TYK2:p-Y705-STAT3 = complex of IL10 dimer:2xp-Y-IL10RA:p-Y-JAK1:2xIL10RB:p-Y-TYK2, p-Y705-STAT3(1-770)
  p-Y705-STAT3(1-770): with O4'-phospho-L-tyrosine at 705
Evidence (PubMed): 12626585, 15919823
Next: step 8

Step 8. p-Y705-STAT3 dissociates from IL10 dimer:2xp-Y-IL10RA:p-Y-JAK1:2xIL10RB:p-Y-TYK2:p-Y705-STAT3
IL10 dimer:2xp-Y-IL10RA:p-Y-JAK1:2xIL10RB:p-Y-TYK2:p-Y705-STAT3 [plasma membrane] -> IL10 dimer:2xp-Y-IL10RA:p-Y-JAK1:2xIL10RB:p-Y-TYK2 [plasma membrane] + p-Y705-STAT3(1-770) [cytosol]
Once phosphorylated, STAT3 dissociates from the receptor, dimerizes with other STAT3 molecules, and translocates to the nucleus where it binds with high affinity to STAT-binding elements (SBEs) in the promoters of IL-10-inducible genes (Donnelly et al. 1999).
Evidence (PubMed): 10433356
Next: step 9

Step 9. p-Y705-STAT3 dimerizes
2 p-Y705-STAT3(1-770) -> 2x(p-Y705-STAT3)
Location: cytosol
Phosphorylated Signal transducer and activator of transcription 3 (STAT3) dimerizes after dissociating from the interleukin-19 (IL19) receptor complex (Akira et al. 1994) or Interleukin-22 (IL22) receptor complex (Lagos-Quintana et al. 2003, Sestito et al. 2011).
According to the classical model, phosphorylated Signal transducer and activator of transcription (STAT) monomers associate in an active dimer form, which is stabilized by the reciprocal interactions between a phosphorylated tyrosine residue of one and the SH2 domain of the other monomer (Shuai et al. 1994). These dimers then translocate to the nucleus (Akira et al. 1994). Recently an increasing number of studies have demonstrated the existence of STAT dimers in unstimulated cell states and the capability of STATs to exert biological functions independently of phosphorylation (Braunstein et al. 2003, Li et al. 2008, Santos & Costas-Pereira 2011). As phosphorylation of STATs is not unequivocally required for its subsequent translocation to the nucleus, this event is shown as an uncertain process.
Where:
  2x(p-Y705-STAT3) = complex of 2 p-Y705-STAT3(1-770)
Evidence (PubMed): 12554859, 12832402, 7512451, 18848449, 21447371, 7510216, 21098725
Follows, from another pathway: p-Y705-STAT3 dissociates from IL6 receptor; p‑Y705-STAT3 dissociates from IL19:IL20RA:p-JAK1:IL20RB; STAT3 dissociates from the IL22 receptor complex
Next: step 10

Step 10. p-Y705-STAT3 dimer translocates from cytosol to nucleoplasm
2x(p-Y705-STAT3) [cytosol] -> 2x(p-Y705-STAT3) [nucleoplasm]
The classical model of JAK-STAT signaling suggests that phosphorylated Signal transducer and activator of transcription 3 (STAT3) translocates to the nucleus (Akira et al. 1994) where it binds DNA to mediate the effects of Interleukin-10 (IL10) on expression of cytokines, soluble mediators and cell surface molecules by cells of myeloid origin, with important consequences for their ability to activate and sustain immune and inflammatory responses. STAT3 is able to shuttle freely between the cytoplasm and the nucleus, independent of tyrosine phosphorylation (Liu et al. 2005, Li 2008, Reich 2013). Binding of unphosphorylated STAT3 to DNA has been reported (Nkansah et al. 2013). As it is not clear what triggers nuclear accumulation of STAT3 in response to IL10 this event is shown as an uncertain process.
Evidence (PubMed): 12554859, 15919823, 7512451, 18848449, 23434585, 24470978
Next: step 11, step 13, step 14, step 12
Leads on, in another pathway, to: STAT3 dimer binding to CD274 gene

Step 11. IL10 positively regulates extracellular inflammatory mediators
TNFRSF1A gene, TIMP1 gene [nucleoplasm] -> TNFRSF1A(41-201),TIMP1 [extracellular region]
Activated by: IL10 [extracellular region]
IL10 enhances activated monocyte expression of the natural antagonists interleukin-1 receptor antagonist (IL1RN), TNFRSF1A (soluble p55 TNFR) and TNFRSF1B (p75 TNFR) (Cassatella et al 1994, Hart et al. 1996, Joyce & Steer 1996, Linderholm et al. 1996, Dickensheets et al. 1997).
IL10 enhances production of tissue inhibitor of metalloproteinases (TIMP1) and hyaluronectin, which bind and inhibit the angiogenic- and migration-promoting activities of hyaluronic acid (Mertz et al. 1994, Lacraz et al. 1995, Stearns et al. 1999, Girard et al. 1999).
Where:
  TNFRSF1A gene, TIMP1 gene = any of TNFRSF1A gene, TIMP1 gene
  TNFRSF1A(41-201),TIMP1 = any of TNFRSF1A(41-201), TIMP1
Evidence (PubMed): 1460289, 8537680, 8063757, 7593617, 8163946, 9354687, 9918218, 8871669, 10433804, 8742066

Step 12. IL10 positively regulates plasma membrane-associated inflammatory mediators
IL10-upregulated genes for plasma membrane proteins [nucleoplasm] -> IL10-upregulated plasma membrane proteins [plasma membrane]
Activated by: IL10 [extracellular region]
IL10 upregulates monocyte expression of FPR1 (fMLP receptor), PTAFR (PAF receptor), CCR1, CCR2, and CCR5, making them more responsive to chemotactic factors (Andrew et al. 1998, Sozzani et al. 1998, Thivierge et al. 1999) and more susceptible to HIV infection (Andrew et al. 1998, Sozzani et al. 1998).
IL10 enhances activated monocyte expression of the natural antagonists interleukin-1 receptor antagonist (IL1RN) and TNFRSF1B (p75 TNFR) (Cassatella et al 1994, Hart et al. 1996, Joyce & Steer 1996, Linderholm et al. 1996, Dickensheets et al. 1997).
IL10 enhances production of tissue inhibitor of metalloproteinases (TIMP1) and hyaluronectin, which bind and inhibit the angiogenic- and migration-promoting activities of hyaluronic acid (Mertz et al. 1994, Lacraz et al. 1995, Stearns et al. 1999, Girard et al. 1999).
IL10 enhances expression of CD16 and CD64 FcgammaR on monocytes (te Velde et al. 1992, de Waal Malefyt et al. 1993, Calzada-Wack et al. 1996).
Where:
  IL10-upregulated genes for plasma membrane proteins = any of FPR1 gene, PTAFR gene, CCR1 gene, CCR5 gene, CCR2 gene, IL1RN gene, TNFRSF1B gene
  IL10-upregulated plasma membrane proteins = any of FPR1, PTAFR, CCR1, CCR2, CCR5, IL1RN, TNFRSF1B(27-?)
Evidence (PubMed): 1460289, 8734788, 9794440, 10092818, 7593617, 9354687, 8163946, 9918218, 9449724, 7684412, 8742066, 8537680, 8063757, 8871669, 10433804

Step 13. IL10 negatively regulates plasma membrane-associated inflammatory mediators
IL10-downregulated plasma membrane-associated genes [nucleoplasm] -> IL10-downregulated plasma membrane proteins [plasma membrane]
Negative regulators: IL10 [extracellular region]
IL10 modulates the expression of cytokines, soluble mediators and cell surface molecules by cells of myeloid origin, with important consequences for their ability to activate and sustain immune and inflammatory responses. The effects of IL10 on cytokine production and function of human macrophages are generally similar to those on monocytes, although less pronounced (Moore et al. 2001).
IL10 inhibits expression of IL1R1 and IL-1RII (de Waal Malefyt et al. 1991, Jenkins et al. 1994, Dickensheets & Donnelly 1997).
Both transcriptional and posttranscriptional mechanisms have been implicated in the inhibitory effects of IL10 on cytokine and chemokine production (Bogdan et al. 1991, Clarke et al. 1998, Brown et al. 1996).
IL10 inhibits monocyte expression of MHC class II antigens, ICAM1 (CD54), CD80 (B7), CD86 (B7.2) and FCER2 (CD23), countering the induction of these molecules by IL-4 or IFNgamma (de Waal Malefyt et al. 1991, Ding et al. 1993, Kubin et al. 1994, Willems et al. 1994, Morinobu et al. 1996). Downregulated expression of these molecules significantly decreases the T cell-activating capacity of monocyte APCs (de Waal Malefyt et al. 1991, Fiorentino et al. 1991, Ding et al. 1993).
Where:
  IL10-downregulated plasma membrane-associated genes = any of CSF1 gene, IL1R1 gene, IL1R2 gene, ICAM1 gene, CD80 gene, CD86 gene, FCER2 gene
  IL10-downregulated plasma membrane proteins = any of CSF1, IL1R1, IL1R2, ICAM1, CD80, CD86, FCER2(1-321)
Evidence (PubMed): 9550426, 8946277, 7687627, 1744584, 7902377, 8102388, 1940799, 8186324, 7512027, 7516408, 8702732, 1940369, 11244051, 9603479

Step 14. IL10 negatively regulates extracellular inflammatory mediators
IL10-downregulated genes for extracellular proteins [nucleoplasm] -> IL10-downregulated extracellular proteins [extracellular region]
Negative regulators: IL10 [extracellular region]
IL10 modulates the expression of cytokines, soluble mediators and cell surface molecules by cells of myeloid origin, with important consequences for their ability to activate and sustain immune and inflammatory responses. The effects of IL10 on cytokine production and function of human macrophages are generally similar to those on monocytes, although less pronounced (Moore et al. 2001).
IL10 inhibits production of Interleukin-1 alpha (IL1A), IL1B, IL6, IL12, IL18, CSF2 (GM-CSF), CSF3 (G-CSF), CSF1 (M-CSF), TNF, LIF, PAF and itself by activated monocytes/macrophages (de Waal Malefyt et al. 1991, 1993, Fiorentino et al. 1991, D'Andrea et al. 1993, Gruber et al. 1994). The effect of IL10 on IL-1 and TNF production is particularly important as these cytokines often have synergistic effects on inflammatory processes, amplifying their effect by inducing secondary mediators such as chemokines, prostaglandins and PAF. IL10 also inhibits activated monocyte production of inducible chemokines that are involved in inflammation, namely CCL2 (MCP1), Ccl12 (MCP-5, in mice), CCL3, CCL3L1 (Mip-1alpha), CCL4 (Mip-1beta), CCL20 (Mip-3alpha), CCL19 (Mip-3beta), CCL5 (Rantes), CCL22 (MDC), CXCL8 (IL-8), CXCL10 (IP-10), CXCL2 (MIP-2) and CXCL1 (KC, Gro-alpha) (Berkman et al. 1995, Rossi et al. 1997, Marfaing-Koka et al. 1996, Kopydlowski et al. 1999). These are involved in the recruitment of monocytes, dendritic cells, neutrophils, and T cells, and affect both Th1 and Th2 responses. CXCL1 is induced by IFNgamma and attracts Th1 cells; CCL22 is induced by IL-4 and attracts Th2 cells.
IL10 inhibits expression of IL1R1 and IL-1RII (de Waal Malefyt et al. 1991, Jenkins et al. 1994, Dickensheets & Donnelly 1997).
Both transcriptional and posttranscriptional mechanisms have been implicated in the inhibitory effects of IL10 on cytokine and chemokine production (Bogdan et al. 1991, Clarke et al. 1998, Brown et al. 1996). IL10 regulates production of certain cytokines, such as CXCL1, by destabilizing mRNA via AU-rich elements in the 3'-UTR of sensitive genes (Kim et al. 1998, Kishore et al. 1999). IL-10 also enhances IL-1RA expression via inhibition of mRNA degradation (Cassatella et al. 1994).
IL10 indirectly inhibits production of prostaglandin E2 (PGE2) by downregulating PTGS2 (cyclooxygenase 2) expression (Niiro et al. 1994, 1995, Mertz et al. 1994), which also reduces expression of Matrix metalloproteinase 2 (MMP2) and MMP9, thereby modulating extracellular matrix turnover.
Where:
  IL10-downregulated genes for extracellular proteins = any of IL1A gene, IL1B gene, IL12A gene, IL12B gene, IL18 gene, CSF2 gene, CSF3 gene, TNF gene, LIF gene, CCL3 gene, CCL3L1 gene (CCL3L3), CCL4 gene, CCL20 gene, CCL19 gene, CCL5 gene, CXCL10 gene, CXCL2 gene, CXCL1 gene, IL6 gene, CCL22 gene, CCL2 gene, IL8 gene (CXCL8)
  IL10-downregulated extracellular proteins = any of Myr82K-Myr83K-IL1A, IL1B, IL6, IL12A, IL12B, IL18(37-193), CSF2, CSF3, TNF(77-233), LIF, CCL2, CCL3(27-92), CCL3L1(26-93), CCL4(24-92), CCL20(27-96), CCL19, CCL5(24-91), CCL22(25-93), IL8 (CXCL8), CXCL10(22-98), CXCL2(35-107), CXCL1(35-107)
  Myr82K-Myr83K-IL1A: with N6-myristoyl-L-lysine at 82, N6-myristoyl-L-lysine at 83
Evidence (PubMed): 8301137, 7594602, 9550426, 10415057, 8163946, 1744584, 7902377, 8102388, 1940799, 8186324, 9013939, 9665272, 10072482, 8921438, 8702732, 1940369, 11244051, 9603479

Step 15. Expression of PTGS2
PTGS2 gene [nucleoplasm] -> PTGS2 [endoplasmic reticulum membrane]
Activated by: 2x(p-Y705-STAT3) [nucleoplasm]
Signal transducer and activator of transcription 3 (STAT3) is a key regulator of gene expression in response to signaling of many cytokines including interleukin-6 (IL6), Oncostatin M, and leukemia inhibitory factor. Using microarray techniques, hundreds of genes have been reported as potential STAT3 target genes (Dauer et al. 2005, Hsieh et al. 2005). Some of these genes have been proven to be direct STAT3 targets using genome-wide chromatin immunoprecipitation screening (Snyder et al. 2008, Carpenter & Lo 2014), including the gene which encodes the endoplasmic reticulum membrane protein Prostaglandin G/H synthase 2 (PTGS2, COX2) (Lo et al. 2010).
Evidence (PubMed): 18065416, 16081048, 15735721, 24743777, 20145033
Follows, from another pathway: p-Y705-STAT3 dimer, p-Y641-STAT6 dimer translocate to nucleus

Genes (46): CCL19, CCL2, CCL20, CCL22, CCL3, CCL3L1, CCL3L3, CCL4, CCL5, CCR1, CCR2, CCR5, CD80, CD86, CSF1, CSF2, CSF3, CXCL1, CXCL10, CXCL2, CXCL8, FCER2, FPR1, ICAM1, IL10, IL10RA, IL10RB, IL12A, IL12B, IL18, IL1A, IL1B, IL1R1, IL1R2, IL1RN, IL6, JAK1, LIF, PTAFR, PTGS2, STAT3, TIMP1, TNF, TNFRSF1A, TNFRSF1B, TYK2

Name of the pathway: Interleukin-10 signaling
Reactome R-HSA-6783783; GO: cytokine-mediated signaling pathway (GO:0019221)

Parent pathway: Signaling by Interleukins

Interleukin-10 (IL10) was originally described as a factor named cytokine synthesis inhibitory factor that inhibited T-helper (Th) 1 activation and Th1 cytokine production (Fiorentino et al. 1989). It was found to be expressed by a variety of cell types including macrophages, dendritic cell subsets, B cells, several T-cell subpopulations including Th2 and T-regulatory cells (Tregs) and Natural Killer (NK) cells (Moore et al. 2001). It is now recognized that the biological effects of IL10 are directed at antigen-presenting cells (APCs) such as macrophages and dendritic cells (DCs), its effects on T-cell development and differentiation are largely indirect via inhibition of macrophage/dendritic cell activation and maturation (Pestka et al. 2004, Mocellin et al. 2004). T cells are thought to be the main source of IL10 (Hedrich & Bream 2010). IL10 inhibits a broad spectrum of activated macrophage/monocyte functions including monokine synthesis, NO production, and expression of class II MHC and costimulatory molecules such as IL12 and CD80/CD86 (de Waal Malefyt et al. 1991, Gazzinelli et al. 1992). Studies with recombinant cytokine and neutralizing antibodies revealed pleiotropic activities of IL10 on B, T, and mast cells (de Waal Malefyt et al. 1993, Rousset et al. 1992, Thompson-Snipes et al. 1991) and provided evidence for the in vivo significance of IL10 activities (Ishida et al. 1992, 1993). IL10 antagonizes the expression of MHC class II and the co-stimulatory molecules CD80/CD86 as well as the pro-inflammatory cytokines IL1Beta, IL6, IL8, TNFalpha and especially IL12 (Fiorentino et al. 1991, D'Andrea et al. 1993). The biological role of IL10 is not limited to inactivation of APCs, it also enhances B cell, granulocyte, mast cell, and keratinocyte growth/differentiation, as well as NK-cell and CD8+ cytotoxic T-cell activation (Moore et al. 2001, Hedrich & Bream 2010). IL10 also enhances NK-cell proliferation and/or production of IFN-gamma (Cai et al. 1999).
IL10-deficient mice exhibited inflammatory bowel disease (IBD) and other exaggerated inflammatory responses (Kuhn et al. 1993, Berg et al. 1995) indicating a critical role for IL10 in limiting inflammatory responses. Dysregulation of IL10 is linked with susceptibility to numerous infectious and autoimmune diseases in humans and mouse models (Hedrich & Bream 2010).
IL10 signaling is initiated by binding of homodimeric IL10 to the extracellular domains of two adjoining IL10RA molecules. This tetramer then binds two IL10RB chains. IL10RB cannot bind to IL10 unless bound to IL10RA (Ding et al. 2001, Yoon et al. 2006); binding of IL10 to IL10RA without the co-presence of IL10RB fails to initiate signal transduction (Kotenko et al. 1997).
IL10 binding activates the receptor-associated Janus tyrosine kinases, JAK1 and TYK2, which are constitutively bound to IL10R1 and IL10R2 respectively. In the classic model of receptor activation assembly of the receptor complex is believed to enable JAK1/TYK2 to phosphorylate and activate each other. Alternatively the binding of IL10 may cause conformational changes that allow the pseudokinase inhibitory domain of one JAK kinase to move away from the kinase domain of the other JAK within the receptor dimer-JAK complex, allowing the two kinase domains to interact and trans-activate (Waters & Brooks 2015).
The activated JAK kinases phosphorylate the intracellular domains of the IL10R1 chains on specific tyrosine residues. These phosphorylated tyrosine residues and their flanking peptide sequences serve as temporary docking sites for the latent, cytosolic, transcription factor, STAT3. STAT3 transiently docks on the IL10R1 chain via its SH2 domain, and is in turn tyrosine phosphorylated by the receptor-associated JAKs. Once activated, it dissociates from the receptor, dimerizes with other STAT3 molecules, and translocates to the nucleus where it binds with high affinity to STAT-binding elements (SBEs) in the promoters of IL-10-inducible genes (Donnelly et al. 1999).
Evidence (PubMed): 1533240, 1899106, 8495497, 1371884, 11739506, 15032600, 7684412, 14746814, 10433356, 8102388, 1541819, 7790826, 10508240, 1940799, 20087682, 25656053, 16982608, 1730874, 8402911, 9312047, 2531194, 24058765, 11244051, 1940369